4-hydroxy-2-oxovalerate aldolase (mhpE, b0352, UniProt P51020); also called HOA, 4-hydroxy-2-keto-pentanoic acid aldolase, 4-hydroxy-2-oxopentanoate aldolase

Organism: Escherichia coli K-12 MG1655
EC: 4.1.3.39
General function: Involved in 4-hydroxy-2-oxovalerate aldolase activity
Specific function: Catalyzes the retro-aldol cleavage of 4-hydroxy-2- oxopentanoate to pyruvate and acetaldehyde. Is involved in the meta-cleavage pathway for the degradation of 3-phenylpropanoate

Reactions
4-hydroxy-2-oxopentanoate + 4-Hydroxy-2-oxopentanoate => Pyruvic acid + Acetaldehyde

Metabolites
4-Hydroxy-2-oxohexanoic acid; 4-Hydroxy-2-oxopentanoate; Acetaldehyde; Propanal; Pyruvic acid

Gene Ontology
Function: 4-hydroxy-2-oxovalerate aldolase activity; carbon-carbon lyase activity; catalytic activity; lyase activity; oxo-acid-lyase activity
Process: aromatic compound catabolic process; cellular aromatic compound metabolic process; cellular metabolic process; metabolic process

References
PMID 9278503, PMID 16738553, PMID 16782065, PMID 9758851